Reaction: peptidyl-glutamate 4-carboxylase (2-methyl-3-phytyl-1,4-naphthoquinone-epoxidizing)
KEGG reaction R05144

## Equation
Gla protein + Vitamin K1 epoxide + H2O <=> Gla protein precursor + Phylloquinol + CO2 + Oxygen

## Compounds
- H2O (C00001, H2O)
- Oxygen (C00007, O2)
- CO2 (C00011, CO2)
- Phylloquinol (C03313, C31H48O2)
- Vitamin K1 epoxide (C05849, C31H46O3)
- Gla protein (C06246, C7H8N2O6R2)
- Gla protein precursor (C06247, C6H8N2O4R2)

## Substrate-product pairs
- Phylloquinol / Vitamin K1 epoxide (RC01278)
- Gla protein / Gla protein precursor (RC02133)

## Pathways
- Ubiquinone and other terpenoid-quinone biosynthesis (map00130)
- Metabolic pathways (map01100)
- Biosynthesis of secondary metabolites (map01110)
- Biosynthesis of cofactors (map01240)

## Enzymes
- peptidyl-glutamate 4-carboxylase (EC 4.1.1.90)

## Orthologs
- vitamin K-dependent gamma-carboxylase (GGCX, K10106): human GGCX

## Cross-references
- RHEA: 45143
